Compound: Helminthosporol
KEGG compound C09678

Properties:
  Formula: C15H24O2
  Exact mass: 236.1776
  Mol weight: 236.35

Classification:
  Lipids > PR  Prenol lipids > PR01 Isoprenoids > PR0103 C15 isoprenoids (sesquiterpenes) > PR010381 Sativane sesquiterpenoids
  Phytochemical compounds > Terpenoids > Sesquiterpenoids (C15) > Others

Cross-references:
  CAS: 1619-29-0
  PubChem: 11868
  ChEBI: 5648
  KNApSAcK: C00003141
  NIKKAJI: J17.186G
